One subsystem of Koduru2022 - Leuconostoc mesenteroides subsp. mesenteroides ATCC 8293 (BioModels MODEL2311240001), a genome-scale metabolic model of Leuconostoc mesenteroides subsp. mesenteroides ATCC 8293: 116 reactions and 86 genes.

- D-Erythrose 4-phosphate + Water + Nicotinamide adenine dinucleotide → Erythronate-4-phosphate + 2 Proton + Nicotinamide adenine dinucleotide - reduced in the cytoplasm. erythrose-4-phosphate dehydrogenase (EC 1.2.1.72), encoded by gap.
- Erythronate-4-phosphate + Nicotinamide adenine dinucleotide → Proton + Nicotinamide adenine dinucleotide - reduced + alpha-Keto-3-hydroxy-4-phosphobutyrate in the cytoplasm. erythronate-4-phosphate dehydrogenase (EC 1.1.1.290), no gene assigned.
- L-Glutamate + alpha-Keto-3-hydroxy-4-phosphobutyrate → 2-Oxoglutarate + 4-(Phosphonooxy)-threonine in the cytoplasm. phosphoserine transaminase (EC 2.6.1.52), encoded by serC.
- 1-deoxy-D-xylulose 5-phosphate + Nicotinamide adenine dinucleotide + 4-(Phosphonooxy)-threonine → Carbon dioxide + 2 Water + Proton + Nicotinamide adenine dinucleotide - reduced + Pyridoxine 5'-phosphate + Phosphate in the cytoplasm. pyridoxine 5'-phosphate synthase (EC 2.6.99.2), no gene assigned.
- Oxygen + Pyridoxine 5'-phosphate → Hydrogen peroxide + Pyridoxal 5'-phosphate in the cytoplasm. pyridoxal 5'-phosphate synthase (EC 1.4.3.5), encoded by LEUM_RS01105.
- Folate + Nicotinamide adenine dinucleotide phosphate - reduced → 7,8-Dihydrofolate + Nicotinamide adenine dinucleotide phosphate in the cytoplasm. Dihydrofolate:NADP+ oxidoreductase (EC 1.5.1.3), encoded by LEUM_RS03685.
- 7,8-Dihydrofolate + Proton + Nicotinamide adenine dinucleotide phosphate - reduced → Nicotinamide adenine dinucleotide phosphate + 5,6,7,8-Tetrahydrofolate in the cytoplasm. dihydrofolate reductase (EC 1.5.1.3), encoded by LEUM_RS03685.
- Glycine + Nicotinamide adenine dinucleotide + 5,6,7,8-Tetrahydrofolate ⇌ Carbon dioxide + 5,10-Methylenetetrahydrofolate + Nicotinamide adenine dinucleotide - reduced + Ammonium in the cytoplasm. glycine synthase (EC 2.1.2.10), encoded by lpdA.
- 5,10-Methylenetetrahydrofolate + Nicotinamide adenine dinucleotide phosphate → 5,10-Methenyltetrahydrofolate + Nicotinamide adenine dinucleotide phosphate - reduced in the cytoplasm. methylenetetrahydrofolate dehydrogenase (NAD) (EC 1.5.1.5), encoded by LEUM_RS02245.
- Water + 5,10-Methenyltetrahydrofolate ⇌ 10-Formyltetrahydrofolate + Proton in the cytoplasm. methenyltetrahydrofolate cyclohydrolase (EC 3.5.4.9), encoded by LEUM_RS02245.
- 10-Formyltetrahydrofolate + N1-(5-Phospho-D-ribosyl)glycinamide ⇌ N2-Formyl-N1-(5-phospho-D-ribosyl)glycinamide + Proton + 5,6,7,8-Tetrahydrofolate in the cytoplasm. phosphoribosylglycinamide formyltransferase (EC 2.1.2.2), encoded by purN.
- N1-(5-Phospho-D-ribosyl)glycinamide + Water + 5,10-Methenyltetrahydrofolate ⇌ N2-Formyl-N1-(5-phospho-D-ribosyl)glycinamide + 2 Proton + 5,6,7,8-Tetrahydrofolate in the cytoplasm. Phosphoribosylglycinamide formyltransferase (EC 2.1.2.2), encoded by purN.
- 2 Adenosine triphosphate + 2 L-Glutamate + 5,6,7,8-Tetrahydrofolate ⇌ 2 Adenosine diphosphate + 2 Phosphate + 5,6,7,8-Tetrahydromethanopterin in the cytoplasm. folylpolyglutamate synthase (EC 6.3.2.17), encoded by LEUM_RS02220 or LEUM_RS03570.
- L-Serine + 5,6,7,8-Tetrahydromethanopterin ⇌ Glycine + Water + 5,10-Methylenetetrahydromethanopterin in the cytoplasm. glycine hydroxymethyltransferase (EC 2.1.2.1), encoded by glyA.
- Glycine + Nicotinamide adenine dinucleotide + 5,6,7,8-Tetrahydromethanopterin ⇌ Carbon dioxide + 5,10-Methylenetetrahydromethanopterin + Nicotinamide adenine dinucleotide - reduced + Ammonium in the cytoplasm. glycine synthase (EC 2.1.2.10), encoded by lpdA.
- Proton + 5,10-Methylenetetrahydromethanopterin + Nicotinamide adenine dinucleotide - reduced → 5-Methyltetrahydromethanopterin + Nicotinamide adenine dinucleotide in the cytoplasm. 5,10-methylenefolylpolyglutamate reductase (NADH) (EC 1.5.1.20), encoded by LEUM_RS08750.
- 2 reduced ferredoxin + 5,10-Methylenetetrahydromethanopterin → 5-Methyltetrahydromethanopterin + 2 oxidized ferredoxin in the cytoplasm. 5,10-methylenefolylpolyglutamate reductase (NADH) (EC 1.5.1.20), encoded by LEUM_RS08750.
- 5,10-Methylenetetrahydromethanopterin + Nicotinamide adenine dinucleotide phosphate → 5,10-Methenyltetrahydromethanopterin + Nicotinamide adenine dinucleotide phosphate - reduced in the cytoplasm. methylenefolylpolyglutamate dehydrogenase (NAD) (EC 1.5.1.5), encoded by LEUM_RS02245.
- Water + 5,10-Methenyltetrahydromethanopterin ⇌ 10 formyl Tetrahydromethanopterin + Proton in the cytoplasm. methenylfolylpolyglutamate cyclohydrolase (EC 3.5.4.9), encoded by LEUM_RS02245.
- L-Serine + 5,6,7,8-Tetrahydrofolate ⇌ Glycine + Water + 5,10-Methylenetetrahydrofolate in the cytoplasm. glycine hydroxymethyltransferase (EC 2.1.2.1), encoded by glyA.
- Proton + 5,10-Methylenetetrahydrofolate + Nicotinamide adenine dinucleotide - reduced → 5-Methyltetrahydrofolate + Nicotinamide adenine dinucleotide in the cytoplasm. 5,10-methylenetetrahydrofolate reductase (NADH) (EC 1.5.1.20), encoded by LEUM_RS08750.
- Proton + 5,10-Methylenetetrahydrofolate + Nicotinamide adenine dinucleotide phosphate - reduced → 5-Methyltetrahydrofolate + Nicotinamide adenine dinucleotide phosphate in the cytoplasm. 5,10-methylenetetrahydrofolate reductase (NADH) (EC 1.5.1.20), encoded by LEUM_RS08750.
- 2 reduced ferredoxin + 5,10-Methylenetetrahydrofolate → 5-Methyltetrahydrofolate + 2 oxidized ferredoxin in the cytoplasm. 5,10-methylenetetrahydrofolate reductase (EC 1.5.7.1), encoded by LEUM_RS08750.
- 3-Methyl-2-oxobutanoate + Water + 5,10-Methylenetetrahydrofolate → 2-Dehydropantoate + 5,6,7,8-Tetrahydrofolate in the cytoplasm. 3-methyl-2-oxobutanoate hydroxymethyltransferase (EC 2.1.2.11), no gene assigned.
- 2-Dehydropantoate + Proton + Nicotinamide adenine dinucleotide phosphate - reduced → Nicotinamide adenine dinucleotide phosphate + (R)-Pantoate in the cytoplasm. 2-dehydropantoate 2-reductase (EC 1.1.1.169), encoded by LEUM_RS01245 or LEUM_RS07225.
- 2-Dehydropantoate ⇌ 3-Methyl-2-oxobutanoate + Formaldehyde in the cytoplasm. 2 dehydropantoate formaldehyde lyase 3 methyl 2 oxobutanoate forming (EC 4.1.2.12), encoded by purH.
- 10-Formyltetrahydrofolate + 5-Amino-1-(5-Phospho-D-ribosyl)imidazole-4-carboxamide ⇌ 5-Formamido-1-(5-phospho-D-ribosyl)imidazole-4-carboxamide + 5,6,7,8-Tetrahydrofolate in the cytoplasm. phosphoribosylaminoimidazolecarboxamide formyltransferase (EC 2.1.2.3), encoded by purH.
- Adenosine triphosphate + Formate + 5,6,7,8-Tetrahydrofolate → 10-Formyltetrahydrofolate + Adenosine diphosphate + Phosphate in the cytoplasm. formate-tetrahydrofolate ligase (EC 6.3.4.3), encoded by LEUM_RS03420.
- 10-Formyltetrahydrofolate + L-Methionyl-tRNA (Met) → N-Formylmethionyl-tRNA + Proton + 5,6,7,8-Tetrahydrofolate in the cytoplasm. Methionyl-tRNA formyltransferase (EC 2.1.2.9), encoded by fmt.
- N-Formimidoyl-L-glutamate + Proton + 5,6,7,8-Tetrahydrofolate → 5-Formiminotetrahydrofolate + L-Glutamate in the cytoplasm. 5 Formiminotetrahydrofolate L glutamate N formiminotransferase (EC 2.1.2.5), encoded by fmt.
- Adenosine triphosphate + Dihydropteroate + L-Glutamate → Adenosine diphosphate + 7,8-Dihydrofolate + Proton + Phosphate in the cytoplasm. dihydrofolate synthase (EC 6.3.2.12), encoded by LEUM_RS02220 or LEUM_RS03570.
- Adenosine triphosphate + Formate + 5,6,7,8-Tetrahydromethanopterin → 10 formyl Tetrahydromethanopterin + Adenosine diphosphate + Phosphate in the cytoplasm. formate-folylpolyglutamate ligase (EC 6.3.4.3), encoded by LEUM_RS03420.
- Water + 5,10-Methenyltetrahydrofolate ⇌ 5-Formyltetrahydrofolate + Proton in the cytoplasm. S Aminomethyldihydrolipoylprotein 6S tetrahydrofolate aminomethyltransferase (ammonia forming) (EC 2.1.2.10), encoded by purN.
- 5-Formyltetrahydrofolate + Adenosine triphosphate → Adenosine diphosphate + 5,10-Methenyltetrahydrofolate + Phosphate in the cytoplasm. 5-Formyltetrahydrofolate cyclo-ligase (ADP-forming) (EC 6.3.3.2), encoded by LEUM_RS03845.
- 5-amino-1-(5-phospho-D-ribosyl)imidazole + S-Adenosyl-L-methionine → 4-Amino-2-methyl-5-phosphomethylpyrimidine + Carbon monooxide + 5'-deoxyadenosine + Formate + 3 Proton + L-Methionine in the cytoplasm. phosphomethylpyrimidine synthase (EC 4.1.99.17), no gene assigned.
- 4-Amino-2-methyl-5-phosphomethylpyrimidine + Adenosine triphosphate → 2-Methyl-4-amino-5-hydroxymethylpyrimidine diphosphate + Adenosine diphosphate in the cytoplasm. phosphomethylpyrimidine kinase (EC 2.7.4.7), encoded by LEUM_RS00450 or LEUM_RS03650 or thiD or thiD.
- 2-Methyl-4-amino-5-hydroxymethylpyrimidine diphosphate + 4-Methyl-5-(2-phosphoethyl)-thiazole + Proton → Diphosphate + Thiamin monophosphate in the cytoplasm. thiamine-phosphate diphosphorylase (EC 2.5.1.3), encoded by thiE or thiE.
- Adenosine triphosphate + Thiamin monophosphate ⇌ Adenosine diphosphate + Thiamine diphosphate in the cytoplasm. ATP thiamin phosphate phosphotransferase (EC 2.7.4.16), encoded by LEUM_RS06770.
- Water + Thiamine diphosphate → Proton + Phosphate + Thiamin monophosphate in the cytoplasm. Thiamin diphosphate phosphohydrolase (EC 3.6.1.15), encoded by LEUM_RS02320 or LEUM_RS06120 or LEUM_RS09390.
- faptp + Water ⇌ Formate + 2 Proton + Triaminopyrimidine triphosphate in the cytoplasm. formamidopyrimidine nucleoside triphosphate amidohydrolase (EC 3.5.4.16), encoded by ade.
- Triaminopyrimidine triphosphate ⇌ 25diamoxpyrm in the cytoplasm. 2 5 Diaminopyrimidine nucleoside triphosphate mutase (EC 1.4.1.2), encoded by ade.
- 25diamoxpyrm → 2-Amino-4-hydroxy-6-(erythro-1,2,3-trihydroxypropyl)dihydropteridine triphosphate + Water in the cytoplasm. 2 Amino 4 hydroxy 6 erythro 1 2 3 trihydroxypropyl dihydropteridine triphosphate hydrolase (EC 3.5.4.16), encoded by ade.
- 2-Amino-4-hydroxy-6-(erythro-1,2,3-trihydroxypropyl)dihydropteridine triphosphate ⇌ 6-Pyruvoyl-5,6,7,8-tetrahydropterin + Proton + Inorganic triphosphate in the cytoplasm. 6-pyruvoyltetrahydropterin synthase (EC 4.2.3.12), encoded by LEUM_RS04420.
- 2-Amino-4-hydroxy-6-(erythro-1,2,3-trihydroxypropyl)dihydropteridine triphosphate + Water → Dihydroneopterin monophosphate + Diphosphate in the cytoplasm. Dihydroneopterin triphosphate pyrophosphatase (EC 3.6.1.67), encoded by LEUM_RS08715.
- 2-Amino-4-hydroxy-6-(erythro-1,2,3-trihydroxypropyl)dihydropteridine triphosphate + 3 Water → 2-Amino-4-hydroxy-6-D-erythro-1,2,3-trihydroxypropyl-7,8-dihydropteridine + 2 Proton + 3 Phosphate in the cytoplasm. 2 Amino 4 hydroxy 6 erythro 1 2 3 trihydroxypropyl dihydropteridine triphosphate phosphohydrolase alkaline optimum (EC 3.1.3.1), encoded by LEUM_RS02980.
- Adenosine triphosphate + 2 reduced ferredoxin + Sufurated sulfur carrier → Adenosine monophosphate + 2 oxidized ferredoxin + thiocarboxy-adenylate- in the cytoplasm. ThiS adenylyltransferase (EC 2.7.7.73, 2.8.1.-), encoded by thiF.
- 1-deoxy-D-xylulose 5-phosphate + iminoglycine + thiocarboxy-adenylate- → 4-Methyl-5-(2-phosphoethyl)-thiazole + 2 Water + Unsulfurated sulfur carrier in the cytoplasm. thiazole synthase (EC 2.8.1.10), encoded by LEUM_RS05640.
- chorismate + L-Glutamine → 4-amino-4-deoxychorismate + L-Glutamate in the cytoplasm. chorismate:L-glutamine aminotransferase (EC 2.6.1.85), encoded by LEUM_RS08725 or LEUM_RS08755.
- 4-amino-4-deoxychorismate → 4-Aminobenzoate + Proton + Pyruvate in the cytoplasm. 4-amino-4-deoxychorismate pyruvate-lyase (EC 4.1.3.38), encoded by LEUM_RS02295.
- D-glyceraldehyde 3-phosphate + Proton + Pyruvate → Carbon dioxide + 1-deoxy-D-xylulose 5-phosphate in the cytoplasm. DXP synthase (EC 2.2.1.7), no gene assigned.
- Proton + 2 Pyruvate → (S)-2-Acetolactate + Carbon dioxide in the cytoplasm. 2-Acetolactate pyruvate-lyase (carboxylating) (EC 4.1.3.18), encoded by alsS or (LEUM_RS09535 and ilvB).
- (S)-2-Acetolactate + Proton + Nicotinamide adenine dinucleotide phosphate - reduced → (R)-2,3-Dihydroxy-3-methylbutanoate + Nicotinamide adenine dinucleotide phosphate in the cytoplasm. 2,3-Dihydroxy-3-methylbutanoate:NADP+ oxidoreductase (isomerizing) (EC 1.1.1.86), encoded by ilvC.
- (R)-2,3-Dihydroxy-3-methylbutanoate → 3-Methyl-2-oxobutanoate + Water in the cytoplasm. 2,3-Dihydroxy-3-methylbutanoate hydro-lyase (EC 4.2.1.9), encoded by ilvD.
- Adenosine triphosphate + Nicotinamide adenine dinucleotide → Adenosine diphosphate + Proton + Nicotinamide adenine dinucleotide phosphate in the cytoplasm. NAD kinase (EC 2.7.1.23), encoded by LEUM_RS03310.
- Adenosine triphosphate + (R)-Pantothenate → D-4'-Phosphopantothenate + Adenosine diphosphate + Proton in the cytoplasm. pantothenoylcysteine decarboxylase (EC 2.7.1.33), encoded by LEUM_RS09160.
- D-4'-Phosphopantothenate + Cytidine triphosphate + L-Cysteine → N-((R)-4-Phosphopantothenoyl)-L-cysteine + Cytidine monophosphate + Proton + Diphosphate in the cytoplasm. phosphopantothenate-cysteine ligase (EC 6.3.2.5), encoded by coaBC.
- N-((R)-4-Phosphopantothenoyl)-L-cysteine + Proton → Carbon dioxide + Pantetheine 4'-phosphate in the cytoplasm. phosphopantothenoylcysteine decarboxylase (EC 4.1.1.36), encoded by coaBC.
- Adenosine triphosphate + Proton + Pantetheine 4'-phosphate → Dephospho-CoA + Diphosphate in the cytoplasm. pantetheine-phosphate adenylyltransferase (EC 2.7.7.3), encoded by coaD.
- Adenosine triphosphate + Dephospho-CoA → Adenosine diphosphate + Coenzyme A + Proton in the cytoplasm. dephospho-CoA kinase (EC 2.7.1.24), encoded by coaE.
- D-4'-Phosphopantothenate + Adenosine triphosphate + L-Cysteine → N-((R)-4-Phosphopantothenoyl)-L-cysteine + Adenosine monophosphate + Proton + Diphosphate in the cytoplasm. (R)-4'-Phosphopantothenate:L-cysteine ligase (EC 6.3.2.5), encoded by coaBC.
- Adenosine triphosphate + Pyridoxal → Adenosine diphosphate + Proton + Pyridoxal 5'-phosphate in the cytoplasm. pyridoxal kinase (EC 2.7.1.35), encoded by LEUM_RS03650.
- Adenosine triphosphate + Pyridoxine → Adenosine diphosphate + Proton + Pyridoxine 5'-phosphate in the cytoplasm. ATP:pyridoxine 5'-phosphotransferase (EC 2.7.1.35), encoded by LEUM_RS03650.
- Adenosine triphosphate + Pyridoxamine → Adenosine diphosphate + Proton + Pyridoxamine 5'-phosphate in the cytoplasm. pyridoxamine kinase (EC 2.7.1.35), encoded by LEUM_RS03650.
- Adenosine triphosphate + Thiamine → Adenosine monophosphate + Proton + Thiamine diphosphate in the cytoplasm. thiamine diphosphokinase (EC 2.7.6.2), encoded by LEUM_RS07380.
- Guanosine triphosphate + 3 Water → 2,5-Diamino-6-hydroxy-4-(5'-phosphoribosylamino)-pyrimidine + Formate + 2 Proton + Diphosphate in the cytoplasm. GTP cyclohydrolase II (EC 3.5.4.25), encoded by LEUM_RS04015.
- 2,5-Diamino-6-hydroxy-4-(5'-phosphoribosylamino)-pyrimidine + Water + Proton → 5-Amino-6-(5'-phosphoribosylamino)uracil + Ammonium in the cytoplasm. diaminohydroxyphosphoribosylaminopyrimidine deaminase (EC 3.5.4.26), encoded by ribD.
- 5-Amino-6-(5'-phosphoribosylamino)uracil + Proton + Nicotinamide adenine dinucleotide phosphate - reduced → 5-Amino-6-(5'-phosphoribitylamino)uracil + Nicotinamide adenine dinucleotide phosphate in the cytoplasm. 5-amino-6-(5-phosphoribosylamino)uracil reductase (EC 1.1.1.193), encoded by ribD.
- 5-Amino-6-(5'-phosphoribitylamino)uracil + Water → 4-(1-D-Ribitylamino)-5-aminouracil + Phosphate in the cytoplasm. HAD superfamily hydrolase (EC 3.1.3.-), encoded by LEUM_RS08640.
- 4-(1-D-Ribitylamino)-5-aminouracil + 3,4-dihydroxy-2-butanone 4-phosphate → 6,7-Dimethyl-8-(1-D-ribityl)lumazine + 2 Water + Proton + Phosphate in the cytoplasm. lumazine synthase (EC 2.5.1.9), encoded by ribH.
- 2 6,7-Dimethyl-8-(1-D-ribityl)lumazine + Proton → 4-(1-D-Ribitylamino)-5-aminouracil + Riboflavin in the cytoplasm. riboflavin synthase (EC 2.5.1.9), encoded by LEUM_RS04010.
- Adenosine triphosphate + Riboflavin → Adenosine diphosphate + FMN + Proton in the cytoplasm. riboflavin kinase (EC 2.7.1.26), encoded by ribF.
- Reduced FMN + Nicotinamide adenine dinucleotide ⇌ FMN + 2 Proton + Nicotinamide adenine dinucleotide - reduced in the cytoplasm. NADH:flavin oxidoreductase (EC 1.5.1.42), encoded by LEUM_RS01125 or LEUM_RS09085 or LEUM_RS09775.
- Adenosine triphosphate + FMN + Proton → Flavin adenine dinucleotide oxidized + Diphosphate in the cytoplasm. FMN adenylyltransferase (EC 2.7.7.2), encoded by ribF.
- FMN + Proton + Nicotinamide adenine dinucleotide - reduced → Reduced FMN + Nicotinamide adenine dinucleotide in the cytoplasm. FMN reductase (EC 1.5.1.42), encoded by LEUM_RS09775.
- FMN + Proton + Nicotinamide adenine dinucleotide phosphate - reduced → Reduced FMN + Nicotinamide adenine dinucleotide phosphate in the cytoplasm. FMN reductase (NADPH) (EC 1.5.1.38), encoded by LEUM_RS04265.
- Proton + Nicotinamide adenine dinucleotide phosphate - reduced + Riboflavin → Nicotinamide adenine dinucleotide phosphate + Reduced riboflavin in the cytoplasm. flavin reductase (EC 1.5.1.30), encoded by LEUM_RS08630.
- Proton + Nicotinamide adenine dinucleotide - reduced + Riboflavin → Nicotinamide adenine dinucleotide + Reduced riboflavin in the cytoplasm. flavin reductase (EC 1.5.1.30), encoded by LEUM_RS08500.
- Water + Thiamine → 4-Amino-5-hydroxymethyl-2-methylpyrimidine + 4-Methyl-5-(2-hydroxyethyl)-thiazole + Proton in the cytoplasm. Thiamin hydrolase (EC 3.5.99.2), encoded by tenA.
- 4-Amino-5-hydroxymethyl-2-methylpyrimidine + Adenosine triphosphate → 4-Amino-2-methyl-5-phosphomethylpyrimidine + Adenosine diphosphate + Proton in the cytoplasm. hydroxymethylpyrimidine kinase (ATP) (EC 2.7.1.49), encoded by thiD or thiD.
- 4-Methyl-5-(2-hydroxyethyl)-thiazole + Adenosine triphosphate → 4-Methyl-5-(2-phosphoethyl)-thiazole + Adenosine diphosphate + Proton in the cytoplasm. hydroxyethylthiazole kinase (EC 2.7.1.50), encoded by thiM or thiM.
- 3-keto-L-gulonate-6-phosphate + Proton → Carbon dioxide + L-Xylulose 5-phosphate in the cytoplasm. 3-dehydro-L-gulonate-6-phosphate carboxy-lyase (EC 4.1.1.85), encoded by LEUM_RS09705.
- L-Xylulose 5-phosphate → L-Ribulose 5-phosphate in the cytoplasm. putative L-xylulose 5-phosphate 3-epimerase (EC 5.1.3.22), encoded by LEUM_RS09700.
- D-Ribulose 5-phosphate → 3,4-dihydroxy-2-butanone 4-phosphate + Formate + Proton in the cytoplasm. D-ribulose 5-phosphate formate-lyase (L-3,4-dihydroxybutan-2-one 4-phosphate-forming (EC 4.1.99.12), encoded by LEUM_RS04015.
- S-Adenosyl-L-methionine + Malonyl-CoA → S-Adenosyl-L-homocysteine + malonyl- methyl ester in the cytoplasm. Malonyl-CoA methyltransferase (EC 2.1.1.197), no gene assigned.
- Proton + Malonyl- + malonyl- methyl ester → Carbon dioxide + Coenzyme A + 3-Oxo-glutaryl- methyl ester in the cytoplasm. 3-Oxo-glutaryl-[ACP] methyl ester synthase (EC 1.1.1.100), encoded by fabF.
- Proton + Nicotinamide adenine dinucleotide phosphate - reduced + 3-Oxo-glutaryl- methyl ester → 3-hydroxy glutaryl- methyl ester + Nicotinamide adenine dinucleotide phosphate in the cytoplasm. 3-Oxo-glutaryl-[ACP] methyl ester reductase (EC 1.1.1.100), encoded by LEUM_RS01515 or LEUM_RS04565 or LEUM_RS06050.
- 3-hydroxy glutaryl- methyl ester → Enoylglutaryl- methyl ester + Water in the cytoplasm. 3-Oxo-glutaryl-[ACP] methyl ester dehydratase (EC 4.2.1.59), encoded by fabZ.
- Enoylglutaryl- methyl ester + Proton + Nicotinamide adenine dinucleotide - reduced → Glutaryl- methyl ester + Nicotinamide adenine dinucleotide in the cytoplasm. Enoylglutaryl-[ACP] methyl ester reductase (EC 1.3.1.9), encoded by LEUM_RS01505.
- Glutaryl- methyl ester + Proton + Malonyl- → acyl carrier protein + Carbon dioxide + 3-Oxo-pimeloyl- methyl ester in the cytoplasm. 3-Oxo-pimeloyl-[ACP] methyl ester synthase (EC 2.3.1.41), encoded by fabF.
- acyl carrier protein + Water → apoprotein + Proton + Pantetheine 4'-phosphate in the cytoplasm. acyl carrier protein phosphodiesterase (EC 3.1.4.14), encoded by acpS.
- apoprotein + Coenzyme A → acyl carrier protein + Proton + Adenosine 3',5'-bisphosphate in the cytoplasm. acyl-carrier protein synthase (EC 2.7.8.7), encoded by acpS.
- Proton + Nicotinamide adenine dinucleotide phosphate - reduced + 3-Oxo-pimeloyl- methyl ester → 3-hydroxy-pimeloyl- methyl ester + Nicotinamide adenine dinucleotide phosphate in the cytoplasm. 3-Oxo-pimeloyl-[ACP] methyl ester reductase (EC 1.1.1.100), encoded by LEUM_RS01515 or LEUM_RS04565 or LEUM_RS06050.
- 3-hydroxy-pimeloyl- methyl ester → Enoylpimeloyl- methyl ester + Water in the cytoplasm. 3-Oxo-pimeloyl-[ACP] methyl ester dehydratase (EC 4.2.1.59), encoded by fabZ.
- Enoylpimeloyl- methyl ester + Proton + Nicotinamide adenine dinucleotide - reduced → Nicotinamide adenine dinucleotide + Pimeloyl- methyl ester in the cytoplasm. Enoylpimeloyl-[ACP] methyl ester reductase (EC 1.3.1.9), encoded by LEUM_RS01505.
- Water + Pimeloyl- methyl ester → Methanol + Pimeloyl- in the cytoplasm. Pimeloyl-[ACP] methyl ester esterase (EC 3.1.1.85), no gene assigned.
- L-Alanine + Pimeloyl- → 7-keto-8-aminopelargonate + acyl carrier protein + Carbon dioxide in the cytoplasm. 8-amino-7-oxononanoate synthase (EC 2.3.1.47), no gene assigned.
- 7-keto-8-aminopelargonate + S-Adenosyl-L-methionine ⇌ S-adenosyl-4-methylthio-2-oxobutanoate + 7,8-Diaminononanoate in the cytoplasm. adenosylmethionine-8-amino-7-oxononanoate transaminase (EC 2.6.1.62), encoded by COBRAProtein494.
- Adenosine triphosphate + Carbon dioxide + 7,8-Diaminononanoate ⇌ Adenosine diphosphate + Dethiobiotin + 3 Proton + Phosphate in the cytoplasm. dethiobiotin synthase (EC 6.3.3.3), encoded by bioD.
- 2 S-Adenosyl-L-methionine + Dethiobiotin + reduced ferredoxin + Sufurated sulfur carrier → Biotin + 2 5'-deoxyadenosine + oxidized ferredoxin + 2 L-Methionine + Unsulfurated sulfur carrier in the cytoplasm. Biotin synthase (EC 2.8.1.6), encoded by nrdG and nrdD.
- Adenosine triphosphate + Biotin + Proton → Biotinyl-5'-AMP + Diphosphate in the cytoplasm. biotin-[acetyl-CoA-carboxylase] ligase (EC 6.3.4.15), encoded by LEUM_RS01455 or LEUM_RS02525.
- Apo- + Biotinyl-5'-AMP ⇌ Adenosine monophosphate + Holo- in the cytoplasm. Biotinyl-5'-AMP:apo-[carboxylase] ligase (AMP-forming) (EC 6.3.4.15), encoded by LEUM_RS01455 or LEUM_RS02525.
- Ascorbate [extracellular] + Phosphoenolpyruvate [cytoplasm] → L-ascorbate-6-phosphate [cytoplasm] + Pyruvate [cytoplasm]. protein-Npi-phosphohistidine-sugar phosphotransferase (EC 2.7.1.69), encoded by (LEUM_RS09710 or LEUM_RS09715 or LEUM_RS09720) and ptsP.
- 5-Methyltetrahydropteroyltri-L-glutamate + L-Homocysteine → L-Methionine + Tetrahydropteroyltri-L-glutamate in the cytoplasm. 5-methyltetrahydropteroyltriglutamate-homocysteine S-methyltransferase (EC 2.1.1.14), encoded by metE.
- Proton + Menaquinone 7 + Nicotinamide adenine dinucleotide phosphate - reduced ⇌ fs_mqn3 + Menaquinol 7 + Nicotinamide adenine dinucleotide phosphate in the cytoplasm. NAD(P)H dehydrogenase (quinone) (EC 1.6.5.2), encoded by LEUM_RS04625.
- Guanosine triphosphate + Water + Proton → faptp in the cytoplasm. GTP 8 9 hydrolase (EC 3.5.4.29), encoded by ade.
- Guanosine triphosphate + Water → 2-Amino-4-hydroxy-6-(erythro-1,2,3-trihydroxypropyl)dihydropteridine triphosphate + Formate + Proton in the cytoplasm. GTP cyclohydrolase I (EC 3.5.4.16), encoded by ade.
- Water + Nicotinamide adenine dinucleotide → ADPribose + Proton + Nicotinamide in the cytoplasm. NAD nucleotidase (EC 3.2.2.5), no gene assigned.
- Water + Nicotinamide → Nicotinate + Ammonium in the cytoplasm. nicotinamidase (EC 3.5.1.19), encoded by LEUM_RS01780.
- Adenosine triphosphate + Water + Nicotinate + 5-Phospho-alpha-D-ribose 1-diphosphate → Adenosine diphosphate + Nicotinate D-ribonucleotide + Phosphate + Diphosphate in the cytoplasm. nicotinic acid mononucleotide pyrophosphorylase (EC 2.4.2.11), encoded by LEUM_RS07535.
- Adenosine triphosphate + Proton + Nicotinate D-ribonucleotide → Deamino-NAD+ + Diphosphate in the cytoplasm. nicotinate-nucleotide adenylyltransferase (EC 2.7.7.18), encoded by LEUM_RS08470.
- Adenosine triphosphate + Deamino-NAD+ + Ammonium → Adenosine monophosphate + Proton + Nicotinamide adenine dinucleotide + Diphosphate in the cytoplasm. NAD synthase (nh3) (EC 6.3.1.5), encoded by nadE.
- Adenosine triphosphate + Deamino-NAD+ + L-Glutamine + Water → Adenosine monophosphate + L-Glutamate + Proton + Nicotinamide adenine dinucleotide + Diphosphate in the cytoplasm. NAD synthase (glutamine-hydrolysing) (EC 6.3.5.1), encoded by nadE.
- Proton + Nicotinate + 5-Phospho-alpha-D-ribose 1-diphosphate → Nicotinate D-ribonucleotide + Diphosphate in the cytoplasm. NAPRTase (EC 2.4.2.11), encoded by LEUM_RS07535.
- Water + Nicotinamide mononucleotide → Phosphate + N-Ribosylnicotinamide in the cytoplasm. Nicotinamide ribonucleotide phosphohydrolase (EC 3.1.3.5), encoded by LEUM_RS06455.
- Adenosine triphosphate + N-Ribosylnicotinamide → Adenosine diphosphate + Proton + Nicotinamide mononucleotide in the cytoplasm. ATP N ribosylnicotinamide 5 phosphotransferase (EC 2.7.1.22), encoded by LEUM_RS07425.
- Adenosine triphosphate + Proton + Nicotinamide mononucleotide → Nicotinamide adenine dinucleotide + Diphosphate in the cytoplasm. ATP nicotinamide nucleotide adenylyltransferase (EC 2.7.7.1), encoded by LEUM_RS08470 or LEUM_RS08470 or LEUM_RS07425.

Subsystem: Vitamin compounds metabolism